pathway: Porphyrin and chlorophyll metabolism

ModelSEED model template for archaea, version 6. Each reaction is followed by the functional roles that bring it into a model.

2 5-Aminolevulinate => 2 H2O + H+ + Porphobilinogen (rxn00029; conditional)
  requires: Porphobilinogen synthase (EC 4.2.1.24)
H2O + 4 Porphobilinogen => 4 NH3 + Hydroxymethylbilane (rxn00060; conditional)
  requires: Porphobilinogen deaminase (EC 2.5.1.61)
Hydroxymethylbilane <=> H2O + UroporphyrinogenIII (rxn02264; conditional)
  requires: Uroporphyrinogen-III synthase (EC 4.2.1.75) OR Putative uroporphyrinogen-III synthase (EC 4.2.1.75), related to YjjA (in BS) OR Uroporphyrinogen-III synthase in Bacteroidetes, divergent, putative (EC 4.2.1.75) OR uroporphyrinogen-III synthase HemD, putative
2 S-Adenosyl-L-methionine + UroporphyrinogenIII <=> 2 S-Adenosyl-homocysteine + H+ + Precorrin 2 (rxn02287; conditional)
NAD + Precorrin 2 <=> NADH + 2 H+ + Sirohydrochlorin (rxn02774; conditional)
  requires: Precorrin-2 oxidase (EC 1.3.1.76)
Co2+ + Sirohydrochlorin <=> 2 H+ + Cobalt-precorrin 2 (rxn04045; conditional)
  requires: Sirohydrochlorin cobaltochelatase (EC 4.99.1.3) OR Sirohydrochlorin cobaltochelatase CbiK (EC 4.99.1.3) OR Sirohydrochlorin cobaltochelatase CbiX(long) (EC 4.99.1.3) OR Sirohydrochlorin cobaltochelatase CbiX(small) (EC 4.99.1.3)
S-Adenosyl-L-methionine + Cobalt-precorrin 2 <=> S-Adenosyl-homocysteine + H+ + Cobalt-factor III (rxn14270; conditional)
  requires: Cobalt-precorrin-2 C(20)-methyltransferase (EC 2.1.1.151)
2 H2O + NAD + 2 Vitamin B12r <=> NADH + 5 H+ + 2 Aquacobalamin (rxn00072; conditional)
NAD + H+ + 2 Cbl <=> NADH + 2 Vitamin B12r (rxn00074; conditional)
  requires: Cob(II)alamin reductase OR cob(II)alamin reductase (EC 1.16.1.4)
NADPH + 5 H+ + 2 Aquacobalamin <=> 2 H2O + NADP + 2 Vitamin B12r (rxn00080; conditional)
ATP + Cbl <=> Calomide + Triphosphate (rxn01084; conditional)
  requires: Cob(I)alamin adenosyltransferase (EC 2.5.1.17) OR ATP:Cob(I)alamin adenosyltransferase (EC 2.5.1.17)
Pyruvate + 5-Aminolevulinate <=> L-Alanine + 4,5-Dioxopentanoate (rxn01628; conditional)
  requires: aminolevulinate transaminase (EC 2.6.1.43)
5-Aminolevulinate <=> L-Glutamate1-semialdehyde (rxn01629; conditional)
  requires: Glutamate-1-semialdehyde aminotransferase (EC 5.4.3.8) OR glutamate-1-semialdehyde 2,1-aminomutase (EC 5.4.3.8)
2 H+ + 2 UDPglucuronate + Bilirubin <=> 2 UDP + Bilirubin-bisglucuronoside (rxn01721; conditional)
  requires: glucuronosyltransferase (EC 2.4.1.17)
2 H2O + Bilirubin-bisglucuronoside + 3 AH2 <=> 2 Glucuronate + D-Urobilinogen + 3 A (rxn14254; conditional)
  requires: Beta-glucuronidase (EC 3.2.1.31)
O2 + 2 D-Urobilinogen => 2 H2O + 2 D-Urobilin (rxn00051; gapfilling)
NAD + Bilirubin <=> NADH + H+ + Biliverdin (rxn01722; conditional)
  requires: Biliverdin reductase (EC 1.3.1.24)
4 H+ + Biliverdin + Reducedferredoxin <=> (3Z)-Phycocyanobilin + Oxidizedferredoxin (rxn06980; conditional)
  requires: Phycocyanobilin:ferredoxin oxidoreductase PcyA (EC 1.3.7.5)
(3Z)-Phytochromobilin + 2 Oxidizedferredoxin <=> 2 H+ + Biliverdin + 2 Reducedferredoxin (rxn11991; conditional)
  requires: Phytochromobilin:ferredoxin oxidoreductase (EC 1.3.7.4)
2 H+ + Biliverdin + Reducedferredoxin <=> 15,16-Dihydrobiliverdin + Oxidizedferredoxin (rxn06981; conditional)
  requires: 15,16-dihydrobiliverdin:ferredoxin oxidoreductase PebA (EC 1.3.7.2)
2 H+ + 15,16-Dihydrobiliverdin + Reducedferredoxin <=> (3Z)-Phycoerythrobilin + Oxidizedferredoxin (rxn06982; conditional)
  requires: Phycoerythrobilin:ferredoxin oxidoreductase PebB (EC 1.3.7.3)
(3Z)-Phycocyanobilin <=> (3Z)-Phycoerythrobilin (rxn11640; gapfilling)
NADP + Bilirubin <=> NADPH + H+ + Biliverdin (rxn01723; conditional)
  requires: Biliverdin reductase (EC 1.3.1.24)
O2 + 2 Bilirubin => 2 H2O + 2 Biliverdin (rxn01724; conditional)
  requires: bilirubin oxidase (EC 1.3.3.5)
2 H+ + Siroheme <=> Sirohydrochlorin + Fe+2 (rxn02056; conditional)
  requires: Sirohydrochlorin ferrochelatase (EC 4.99.1.4) OR Sirohydrochlorin ferrochelatase SirB (EC 4.99.1.4) OR Sirohydrochlorin ferrochelatase activity of CysG (EC 4.99.1.4)
O2 + 4 H+ + 4 Fe+2 => 2 H2O + 4 Fe+3 (rxn00056; conditional)
  requires: Ferroxidase (EC 1.16.3.1) OR Bacterioferritin (EC 1.16.3.1)
NADP + HCN + Cbl <=> NADPH + 3 H+ + Dicopac (rxn02151; conditional)
  requires: cyanocobalamin reductase (cyanide-eliminating) (EC 1.16.1.6)
Nicotinate ribonucleotide + Dimethylbenzimidazole <=> H+ + Niacin + alpha-Ribazole 5'-phosphate (rxn02897; conditional)
  requires: Nicotinate-nucleotide--dimethylbenzimidazole phosphoribosyltransferase (EC 2.4.2.21)
H2O + alpha-Ribazole 5'-phosphate => Phosphate + alpha-Ribazole (rxn03150; conditional)
  requires: Alpha-ribazole-5'-phosphate phosphatase (EC 3.1.3.73)
alpha-Ribazole + Adenosylcobinamide-GDP <=> H+ + GMP + Calomide (rxn03538; conditional)
  requires: Cobalamin synthase OR Cobalamin synthase (EC 2.7.8.26)
2 S-Adenosyl-L-methionine + Precorrin 6B => CO2 + 2 S-Adenosyl-homocysteine + 2 H+ + Precorrin 8 (rxn03491; conditional)
  requires: Cobalt-precorrin-6y C15-methyltransferase [decarboxylating] (EC 2.1.1.-) OR Cobalt-precorrin-6y C5-methyltransferase (EC 2.1.1.-) OR precorrin-6Y C5,15-methyltransferase (decarboxylating) (EC 2.1.1.132)
3 H+ + Precorrin 8 <=> Hydrogenobyrinate (rxn03512; conditional)
  requires: Precorrin-8X methylmutase (EC 5.4.99.61)
2 H2O + 2 ATP + 2 L-Glutamine + Hydrogenobyrinate => 2 ADP + 2 Phosphate + 2 L-Glutamate + 2 H+ + Hydrogenobyrinate diamide (rxn06887; conditional)
  requires: Hydrogenobyrinic acid a,c-diamide synthase (glutamine-hydrolyzing) (EC 6.3.5.9)
H2O + ATP + Co2+ + Hydrogenobyrinate diamide <=> ADP + Phosphate + 2 H+ + Cob(II)yrinate diamide (rxn03542; conditional)
  requires: (Aerobic cobaltochelatase CobN subunit (EC 6.6.1.2) AND Aerobic cobaltochelatase CobS subunit (EC 6.6.1.2) AND Aerobic cobaltochelatase CobT subunit (EC 6.6.1.2)) OR CobN/magnesium chelatase family protein OR CobN component of cobalt chelatase involved in B12 biosynthesis OR CobS-like protein OR CobN-like chelatase BtuS for metalloporphyrine salvage
FMNH2 + 2 Cob(II)yrinate diamide <=> FMN + 3 H+ + 2 Cob(I)yrinate diamide (rxn11650; conditional)
  requires: 4-hydroxyphenylacetate 3-monooxygenase, reductase component (EC 1.6.8.-)
ATP + H+ + Cob(I)yrinate diamide => Triphosphate + Adenosyl cobyrinate diamide (rxn03535; conditional)
  requires: Cob(I)alamin adenosyltransferase PduO (EC 2.5.1.17) OR Cob(I)alamin adenosyltransferase (EC 2.5.1.17) OR ATP:Cob(I)alamin adenosyltransferase (EC 2.5.1.17)
4 H2O + 4 ATP + 4 L-Glutamine + Adenosyl cobyrinate diamide => 4 ADP + 4 Phosphate + 4 L-Glutamate + 4 H+ + Adenosylcobyric acid (rxn03540; conditional)
  requires: Cobyric acid synthase OR Cobyric acid synthase (EC 6.3.5.10)
1-Aminopropan-2-ol + Adenosylcobyric acid <=> H2O + Adenosyl cobinamide (rxn03541; conditional)
  requires: Adenosylcobinamide amidohydrolase (EC 3.5.1.90)
ATP + Adenosyl cobinamide => ADP + H+ + Adenosyl cobinamide phosphate (rxn03536; conditional)
  requires: Adenosylcobinamide kinase (EC 2.7.1.156)
GTP + Adenosyl cobinamide phosphate => PPi + H+ + Adenosylcobinamide-GDP (rxn03537; conditional)
  requires: Adenosylcobinamide-phosphate guanylyltransferase (EC 2.7.7.62)
NADP + Precorrin 6B <=> NADPH + H+ + Precorrin 6A (rxn03492; conditional)
  requires: Cobalt-precorrin-6x reductase (EC 1.3.1.54) OR Cobalt-precorrin-6A reductase (EC 1.3.1.54) OR precorrin-6A reductase (EC 1.3.1.54)
S-Adenosyl-L-methionine + Cobalt-precorrin 3 <=> S-Adenosyl-homocysteine + Cobalt-precorrin 4 (rxn04047; conditional)
  requires: Cobalt-precorrin-3 C(17)-methyltransferase (EC 2.1.1.272)
S-Adenosyl-L-methionine + Cobalt-precorrin 4 <=> S-Adenosyl-homocysteine + H+ + Cobalt-precorrin 5 (rxn04048; conditional)
  requires: Cobalt-precorrin-4 C(11)-methyltransferase (EC 2.1.1.271)
H2O + Cobalt-precorrin 5 <=> Acetaldehyde + Cobalt-precorrin 5B (rxn07586; conditional)
  requires: Cobalamin biosynthesis protein CbiG OR cobalt-precorrin 5A hydrolase (EC 3.7.1.12)
S-Adenosyl-L-methionine + Cobalt-precorrin 5B <=> S-Adenosyl-homocysteine + H+ + Cobalt-precorrin 6 (rxn07587; conditional)
  requires: cobalt-precorrin-5B (C1)-methyltransferase (EC 2.1.1.195)
NADPH + H+ + Cobalt-precorrin 6 <=> NADP + Cobalt-precorrin 6B (rxn04050; conditional)
  requires: Cobalt-precorrin-6A reductase (EC 1.3.1.106)
O2 + 2 Urobilinogen => 2 H2O + 2 I-Urobilin (rxn04148; gapfilling)
O2 + 2 L-Urobilinogen => 2 H2O + 2 L-Urobilin (rxn04149; gapfilling)
NADPH + H+ + Divinyl chlorophyllide a <=> NADP + Chlorophyllide (rxn04159; conditional)
  requires: Divinyl protochlorophyllide a 8-vinyl-reductase (EC 1.3.1.75)
NADP + Chlorophyllide <=> NADPH + H+ + Protochlorophyllide (rxn02716; conditional)
  requires: Light-dependent protochlorophyllide reductase (EC 1.3.1.33)
H2O + ATP + H+ + Protochlorophyllide => ADP + Phosphate + Chlorophyllide (rxn04160; conditional)
  requires: Light-independent protochlorophyllide reductase subunit B (EC 1.18.-.-) AND Light-independent protochlorophyllide reductase subunit N (EC 1.18.-.-) AND Light-independent protochlorophyllide reductase iron-sulfur ATP-binding protein ChlL (EC 1.18.-.-)
H+ + Chlorophyllide + Phytyl diphosphate => PPi + Chlorophyll a (rxn04161; conditional)
  requires: Chlorophyll a synthase ChlG (EC 2.5.1.62)
H2O + Chlorophyll a <=> 2 H+ + Phytol + Chlorophyllide (rxn03895; conditional)
  requires: Chlorophyllase (EC 3.1.1.14)
NADPH + O2 + 2 H+ + Chlorophyllide => H2O + NADP + 7-Hydroxychlorophyllide a (rxn11737; conditional)
  requires: chlorophyllide-a oxygenase (EC 1.14.13.122)
NADPH + O2 + H+ + 7-Hydroxychlorophyllide a => 2 H2O + NADP + Chlorophyllide b (rxn11738; conditional)
  requires: chlorophyll(ide) b reductase (EC 1.1.1.294)
H+ + Phytyl diphosphate + Chlorophyllide b <=> PPi + Chlorophyll b (rxn15937; conditional)
  requires: Chlorophyll a synthase ChlG (EC 2.5.1.62)
H2O + Chlorophyll b <=> 2 H+ + Phytol + Chlorophyllide b (rxn15938; conditional)
  requires: Chlorophyllase (EC 3.1.1.14)
NADP + Divinyl chlorophyllide a <=> NADPH + H+ + Divinylprotochlorophyllide (rxn04162; conditional)
  requires: Light-dependent protochlorophyllide reductase (EC 1.3.1.33)
2 H+ + Divinylprotochlorophyllide <=> Protochlorophyllide (rxn04158; conditional)
  requires: Protein BchJ, involved in reduction of C-8 vinyl of divinyl protochlorophyllide
ATP + L-Threonine => ADP + H+ + L-Threonine phosphate (rxn04386; conditional)
  requires: L-threonine kinase in B12 biosynthesis (EC 2.7.1.177)
H+ + L-Threonine phosphate => CO2 + (R)-1-Aminopropan-2-yl phosphate (rxn04385; conditional)
  requires: L-threonine 3-O-phosphate decarboxylase (EC 4.1.1.81)
ATP + (R)-1-Aminopropan-2-yl phosphate + Adenosylcobyric acid => ADP + Phosphate + H+ + Adenosyl cobinamide phosphate (rxn04384; conditional)
  requires: Adenosylcobinamide-phosphate synthase OR adenosylcobinamide-phosphate synthase (EC 6.3.1.10)
ATP + H+ + Cobinamide => Triphosphate + Adenosyl cobinamide (rxn05029; conditional)
  requires: Cob(I)alamin adenosyltransferase PduO (EC 2.5.1.17) OR Cob(I)alamin adenosyltransferase (EC 2.5.1.17) OR ATP:Cob(I)alamin adenosyltransferase (EC 2.5.1.17) OR ATP:Cob(I)alamin adenosyltransferase (EC 2.5.1.17), glycolate utilization OR ATP:Cob(I)alamin adenosyltransferase (EC 2.5.1.17), ethanolamine utilization OR Cob(I)alamin adenosyltransferase (EC 2.5.1.17), clustered with cobalamin synthesis
GTP + Adenosyl cobinamide => GDP + H+ + Adenosyl cobinamide phosphate (rxn04413; conditional)
  requires: Adenosylcobinamide kinase (EC 2.7.1.156)
S-Adenosyl-L-methionine + Cobalt-precorrin 6B <=> S-Adenosyl-homocysteine + H+ + Cobalt-precorrin 7 (rxn07588; conditional)
  requires: Cobalt-precorrin-6y C5-methyltransferase (EC 2.1.1.-) OR Cobalt-precorrin-6B C15-methyltransferase [decarboxylating] (EC 2.1.1.196)
S-Adenosyl-L-methionine + Cobalt-precorrin 7 => CO2 + S-Adenosyl-homocysteine + Cobalt-precorrin 8 (rxn07589; conditional)
  requires: cobalt-precorrin-7 (C5)-methyltransferase (EC 2.1.1.289)
2 H+ + Cobalt-precorrin 8 <=> Cobyrinate (rxn04052; conditional)
  requires: Cobalt-precorrin-8 methylmutase (EC 5.4.99.60)
2 H2O + 2 ATP + 2 L-Glutamine + Cobyrinate => 2 ADP + 2 Phosphate + 2 L-Glutamate + 2 H+ + Cob(II)yrinate diamide (rxn06979; conditional)
  requires: Cobyrinic acid A,C-diamide synthase OR (Cobyrinic acid a,c-diamide synthetase (EC 6.3.5.11) AND Protein similar to cobyrinic acid a,c-diamide synthetase clustered with dissimilatory sulfite reductase)
H2O + Pheophorbide a => CO2 + Methanol + Pyropheophorbide a (rxn13971; conditional)
  requires: pheophorbidase (EC 3.1.1.82)
NADPH + O2 + H+ + Pheophorbide a => NADP + Red chlorophyll catabolite (rxn14170; conditional)
  requires: Pheophorbide a oxygenase (EC 1.14.12.20)
NADPH + Red chlorophyll catabolite => NADP + Primary fluorescent chlorophyll catabolite (rxn15900; conditional)
  requires: Red chlorophyll catabolite reductase (EC 1.3.1.80)
NADP + 7(1)-Hydroxychlorophyll a <=> NADPH + 2 H+ + Chlorophyll b (rxn15940; conditional)
  requires: Chlorophyll b reductase (EC 1.1.1.294)
S-Adenosyl-L-methionine + Cobalt-precorrin 7 <=> S-Adenosyl-homocysteine + Cobalt-precorrin 8 (rxn39860; conditional)
  requires: cobalt-precorrin-7 (C5)-methyltransferase (EC 2.1.1.289)
Protoporphyrin + Fe+2 <=> Heme + 2 H+ (rxn00224; conditional)
  requires: Ferrochelatase, protoheme ferro-lyase (EC 4.99.1.1) OR Ferrous iron transport peroxidase EfeB
H2O + Heme + Farnesyldiphosphate => PPi + H+ + hemeO (rxn05120; conditional)
  requires: Heme O synthase, protoheme IX farnesyltransferase, COX10-CtaB AND Heme O synthase, protoheme IX farnesyltransferase (EC 2.5.1.-) COX10-CtaB
hemeO <=> hemeA (rxn05121; conditional)
  requires: Heme A synthase, cytochrome oxidase biogenesis protein Cox15-CtaA OR Heme A synthase, compact archaeal variant cCtaA
Hydroxymethylbilane <=> H2O + UroporphyrinogenI (rxn02265; gapfilling)
4 H+ + UroporphyrinogenI => 4 CO2 + CoproporphyrinogenI (rxn03384; conditional)
  requires: Uroporphyrinogen III decarboxylase (EC 4.1.1.37)
4 H+ + UroporphyrinogenIII => 4 CO2 + CoproporphyrinogenIII (rxn02288; conditional)
  requires: Uroporphyrinogen III decarboxylase (EC 4.1.1.37)
O2 + 2 H+ + CoproporphyrinogenIII => 2 H2O + 2 CO2 + ProtoporphyrinogenIX (rxn02303; conditional)
  requires: Coproporphyrinogen III oxidase, aerobic (EC 1.3.3.3)
3 O2 + 2 ProtoporphyrinogenIX => 6 H2O + 2 Protoporphyrin (rxn02304; conditional)
  requires: Protoporphyrinogen IX oxidase, aerobic, HemY (EC 1.3.3.4)
H2O + ATP + Mg + Protoporphyrin => ADP + Phosphate + 3 H+ + Mg-protoporphyrin IX (rxn02733; conditional)
  requires: Protoporphyrin IX Mg-chelatase subunit D (EC 6.6.1.1) AND Protoporphyrin IX Mg-chelatase subunit I (EC 6.6.1.1) AND Protoporphyrin IX Mg-chelatase subunit H (EC 6.6.1.1)
S-Adenosyl-L-methionine + Mg-protoporphyrin IX <=> S-Adenosyl-homocysteine + Mg-Protoporphyrin IX 13-monomethyl ester (rxn02959; conditional)
  requires: Mg-protoporphyrin O-methyltransferase (EC 2.1.1.11)
NADPH + O2 + H+ + Mg-Protoporphyrin IX 13-monomethyl ester => H2O + NADP + 13(1)-Hydroxy-Mg-protoporphyrin IX 13-monomethyl ester (rxn04152; conditional)
  requires: Mg protoporphyrin IX monomethyl ester oxidative cyclase (aerobic) (EC 1.14.13.81)
NADPH + O2 + H+ + 13(1)-Hydroxy-Mg-protoporphyrin IX 13-monomethyl ester => 2 H2O + NADP + 13(1)-Oxo-Mg-protoporphyrin IX 13-monomethyl ester (rxn04153; conditional)
  requires: Mg protoporphyrin IX monomethyl ester oxidative cyclase (aerobic) (EC 1.14.13.81)
NADPH + O2 + 13(1)-Oxo-Mg-protoporphyrin IX 13-monomethyl ester => 2 H2O + NADP + Divinylprotochlorophyllide (rxn04154; conditional)
  requires: Mg protoporphyrin IX monomethyl ester oxidative cyclase (aerobic) (EC 1.14.13.81)
NADPH + H+ + Divinylprotochlorophyllide <=> NADP + Protochlorophyllide (rxn04705; conditional)
  requires: Divinyl protochlorophyllide a 8-vinyl-reductase (EC 1.3.1.75)
S-Adenosyl-L-methionine + Precorrin 2 <=> S-Adenosyl-homocysteine + H+ + Precorrin 3A (rxn02775; conditional)
  requires: Cobalt-precorrin-2 C20-methyltransferase (EC 2.1.1.130) OR precorrin-2 C20-methyltransferase (EC 2.1.1.130)
NADH + O2 + 2 H+ + Precorrin 3A => H2O + NAD + Precorrin 3B (rxn03532; conditional)
  requires: Precorrin-3B synthase
S-Adenosyl-L-methionine + Precorrin 3B <=> S-Adenosyl-homocysteine + 2 H+ + Precorrin 4 (rxn03513; conditional)
  requires: Cobalt-precorrin-3b C17-methyltransferase OR precorrin-3B C17-methyltransferase (EC 2.1.1.131)
S-Adenosyl-L-methionine + Precorrin 4 <=> S-Adenosyl-homocysteine + H+ + Precorrin 5 (rxn03514; conditional)
  requires: Cobalt-precorrin-4 C11-methyltransferase (EC 2.1.1.133) OR precorrin-4 C11-methyltransferase (EC 2.1.1.133)
H2O + S-Adenosyl-L-methionine + Precorrin 5 <=> S-Adenosyl-homocysteine + Acetate + 2 H+ + Precorrin 6A (rxn03534; conditional)
  requires: Precorrin-6A synthase (EC 2.1.1.152) OR precorrin-6A synthase (deacetylating) (EC 2.1.1.152)
2 S-Adenosyl-L-methionine + CoproporphyrinogenIII => 2 CO2 + 2 L-Methionine + ProtoporphyrinogenIX + 2 5'-Deoxyadenosine (rxn04704; conditional)
  requires: Similar to coproporphyrinogen III oxidase, oxygen-independent (EC 1.3.99.22) OR Coproporphyrinogen III oxidase, oxygen-independent (EC 1.3.99.22)
ProtoporphyrinogenIX + 3 mql7 <=> Protoporphyrin + 3 Menaquinol (rxn16331; conditional)
  requires: protoporphyrinogen IX dehydrogenase (menaquinone) (EC 1.3.5.3)
ATP + 1-Aminopropan-2-ol + Adenosylcobyric acid => ADP + Phosphate + H+ + Adenosyl cobinamide (rxn05054; conditional)
  requires: Adenosylcobinamide-phosphate synthase OR adenosylcobinamide-phosphate synthase (EC 6.3.1.10)
H2O + Mg-Protoporphyrin IX 13-monomethyl ester + A <=> 13(1)-Hydroxy-Mg-protoporphyrin IX 13-monomethyl ester + AH2 (rxn11665; conditional)
  requires: Mg-protoporphyrin IX monomethyl ester oxidative cyclase (anaerobic) (EC 1.14.13.81)
13(1)-Hydroxy-Mg-protoporphyrin IX 13-monomethyl ester + A <=> 13(1)-Oxo-Mg-protoporphyrin IX 13-monomethyl ester + AH2 (rxn11666; conditional)
  requires: Mg-protoporphyrin IX monomethyl ester oxidative cyclase (anaerobic) (EC 1.14.13.81)
13(1)-Oxo-Mg-protoporphyrin IX 13-monomethyl ester + A <=> Divinylprotochlorophyllide + AH2 (rxn11667; conditional)
  requires: Mg-protoporphyrin IX monomethyl ester oxidative cyclase (anaerobic) (EC 1.14.13.81)
NAD + 7-Hydroxychlorophyllide a <=> NADH + H+ + Chlorophyllide b (rxn14031; conditional)
NADP + 7-Hydroxychlorophyllide a <=> NADPH + H+ + Chlorophyllide b (rxn14224; conditional)
  requires: chlorophyll(ide) b reductase (EC 1.1.1.294)
2 H+ + Chlorophyllide + Reducedferredoxin <=> Oxidizedferredoxin + 3-Vinylbacteriochlorophyllide a (rxn15923; conditional)
  requires: Chlorophyllide reductase subunit BchX (EC 1.18.-.-) AND Chlorophyllide reductase subunit BchZ (EC 1.18.-.-) AND Chlorophyllide reductase subunit BchY (EC 1.18.-.-)
2 ADP + 2 Phosphate + Chlorophyllide + Oxidizedferredoxin <=> 2 H2O + 2 ATP + Protochlorophyllide + Reducedferredoxin (rxn39679; conditional)
  requires: Light-independent protochlorophyllide reductase iron-sulfur ATP-binding protein ChlL (EC 1.3.7.7) AND Light-independent protochlorophyllide reductase subunit B (EC 1.3.7.7) AND Light-independent protochlorophyllide reductase subunit N (EC 1.3.7.7)
2 H+ + Reducedferredoxin + 3-Hydroxyethylchlorophyllide a <=> Oxidizedferredoxin + 3-Hydroxyethylbacteriochlorophyllide a (rxn15930; conditional)
  requires: Chlorophyllide reductase subunit BchX (EC 1.18.-.-) AND Chlorophyllide reductase subunit BchZ (EC 1.18.-.-) AND Chlorophyllide reductase subunit BchY (EC 1.18.-.-)
H2O + 3-Vinylbacteriochlorophyllide a <=> 3-Hydroxyethylbacteriochlorophyllide a (rxn15924; conditional)
  requires: 2-vinyl bacteriochlorophyllide hydratase BchF (EC 4.2.1.-)
H2O + Chlorophyllide + H+ <=> 3-Hydroxyethylchlorophyllide a (rxn15929; conditional)
  requires: 2-vinyl bacteriochlorophyllide hydratase BchF (EC 4.2.1.-)
H+ + 2 Reducedferredoxin + 7(1)-Hydroxychlorophyll a <=> H2O + Chlorophyll a + 2 Oxidizedferredoxin (rxn15941; conditional)
  requires: 7-hydroxymethyl chlorophyll a reductase (EC 1.17.7.2)
3 O2 + ProtoporphyrinogenIX <=> 3 H2O2 + Protoporphyrin (rxn20627; conditional)
  requires: Protoporphyrinogen IX oxidase, aerobic, HemY (EC 1.3.3.4)